HPS6
Organism: Homo sapiens
Identifier: Q86YV9
Protein name: BLOC-2 complex member HPS6

Regulation collected from pathway and interaction resources:
1. MARK4 (MAP/microtubule affinity-regulating kinase 4) acts on HPS6 [HPRD, PhosphoPoint, SPIKE; PMID 16169070]
2. E2F4 (Transcription factor E2F4) regulates transcription of HPS6 [HTRIdb; PMID 17531812]
3. Binding partners, no direction known: CREB1 [HPRD, SPIKE; PMID 16169070]; MNAT1 [HPRD, SPIKE; PMID 16169070]; PUM3 [HPRD, SPIKE; PMID 16169070]

Intercellular roles and location: intracellular